Organism: Saccharomyces cerevisiae S288C
EC: 6.3.2.1
Location: Cytoplasm. Nucleus
General function: Involved in pantoate-beta-alanine ligase activity
Specific function: Required for pantothenic acid biosynthesis

Reactions:
Beta-Alanine + (R)-Pantoate + Adenosine triphosphate => Pantothenic acid + Adenosine monophosphate + Pyrophosphate + hydron
Beta-Alanine + Adenosine triphosphate + (R)-Pantoate => Adenosine monophosphate + Pyrophosphate + hydron + Pantothenic acid
Adenosine triphosphate + (R)-Pantoic acid + Beta-Alanine => Adenosine monophosphate + Pyrophosphate + (R)-Pantothenic acid + hydron

Pathways:
Pantothenate and CoA biosynthesis (PW002463); beta-Alanine metabolism (PW002381); Pantothenate and CoA biosynthesis (ec00770); beta-Alanine metabolism (ec00410)

Metabolites:
Adenosine monophosphate; Adenosine triphosphate; Beta-Alanine; (R)-Pantothenic acid; Pyrophosphate; (R)-Pantoic acid; hydron; (R)-Pantoate; Pantothenic acid

Gene Ontology:
Function: catalytic activity; ligase activity; ligase activity, forming carbon-nitrogen bonds; acid-amino acid ligase activity; pantoate-beta-alanine ligase activity
Process: metabolic process; cellular metabolic process; cofactor metabolic process; coenzyme metabolic process; coenzyme biosynthetic process; pantothenate biosynthetic process

References:
PMID 9169870, PMID 11154694, PMID 12748633, PMID 14562095, PMID 14562106

Protein: Pantoate--beta-alanine ligase (PAN6, YIL145C, UniProt P40459); also called Pantoate-activating enzyme, Pantothenate synthetase